MNXR100292: Glutamate synthase (Ferredoxin)

Reaction: 2-oxoglutarate (MNXM1368744) + Ferredoxin (reduced form 4:2) (MNXM145542) + L-glutamine (MNXM37) = Ferredoxin (oxidized form 4:2) (MNXM145541) + 2 L-glutamate (MNXM741173)
Not balanced or not checked.

The same reaction in each source database:
- BiGG GLUSz (Glutamate synthase (Ferredoxin)): 2 L-Glutamate + Ferredoxin (oxidized form 4:2) = 2-Oxoglutarate + L-Glutamine + 2 H+ + Ferredoxin (reduced form 4:2)
